SOAT1, sterol O-acyltransferase 1-like (Macaca mulatta)

Lipid-related gene in the LIPID MAPS Proteome Database (LMP014886). Gene ID 716989.

Alternate names: sterol O-acyltransferase 1-like;
Map Location: chromosome:1